Disease: Weaver syndrome
KEGG disease H01751
Category: Congenital malformation

Weaver syndrome (WS) is an overgrowth syndrome, characterized by tall stature, a typical facial appearance, and variable intellectual disability. Although there is phenotypic overlap between Weaver syndrome and Sotos syndrome, WS patients have additional clinical features including camptodactyly, doughy skin, umbilical hernia, and a low hoarse cry. Recently, mutations in the histone methyltransferase, EZH2, were shown to cause WS.

Genes
EZH2 (enhancer of zeste 2 polycomb repressive complex 2 subunit)

Pathways
Lysine degradation (hsa00310)

Networks
Epigenetic regulation by Polycomb complexes (nt06523)

Classification
Human diseases in ICD-11 classification > 20 Developmental anomalies > Multiple developmental anomalies or syndromes > LD2C  Overgrowth syndromes
Pathway-based classification of diseases > Cellular process > nt06523  Epigenetic regulation by Polycomb complexes

Comment
See also H00718 Sotos syndrome.

Cross-references
ICD-11: LD2C
MeSH: C536687
OMIM: 277590

References
Tatton-Brown K et al. Weaver syndrome and EZH2 mutations: Clarifying the clinical phenotype. Am J Med Genet A 161A:2972-80 (2013) doi:10.1002/ajmg.a.36229
Tatton-Brown K and Rahman N. EZH2-Related Overgrowth GeneReviews (1993)
